MNXR158468: 11Beta-Hydroxyprogesterone, Hydrogen-Donor:Oxygen Oxidoreductase (21-Hydroxylating)

Reaction: H(+) + O2 + NADPH + 11Beta-Hydroxyprogesterone = NADP(+) + corticosterone + H2O
Mass and charge balanced.
Compounds:
- H(+) (MNXM1; mnx:PROTON), H, charge 1, SMILES [H+]
- O2 (MNXM735438; chebi:15379), O2, charge 0, SMILES O=O
- NADPH (MNXM738702; chebi:57783), C21H26N7O17P3, charge -4, SMILES NC(=O)C1=CN([C@@H]2O[C@H](COP(=O)([O-])OP(=O)([O-])OC[C@H]3O[C@@H](N4C=NC5=C4N=CN=C5N)[C@H](OP(=O)([O-])[O-])[C@@H]3O)[C@@H](O)[C@H]2O)C=CC1
- 11Beta-Hydroxyprogesterone (MNXM744525; biggM:M00285), C21H30O3, charge 0, SMILES CC(=O)[C@H]1CCC2C3CCC4=CC(=O)CC[C@]4(C)C3[C@@H](O)C[C@@]21C
- NADP(+) (MNXM5; chebi:58349), C21H25N7O17P3, charge -3, SMILES NC(=O)C1=CC=C[N+]([C@@H]2O[C@H](COP(=O)([O-])OP(=O)([O-])OC[C@H]3O[C@@H](N4C=NC5=C4N=CN=C5N)[C@H](OP(=O)([O-])[O-])[C@@H]3O)[C@@H](O)[C@H]2O)=C1
- corticosterone (MNXM730568; chebi:16827), C21H30O4, charge 0, SMILES C[C@]12C[C@H](O)[C@H]3[C@@H](CCC4=CC(=O)CC[C@@]43C)[C@@H]1CC[C@@H]2C(=O)CO
- H2O (WATER; mnx:WATER), H2O, charge 0, SMILES [H]O[H]

The same reaction in each source database:
- BiGG HMR_1992 (11Beta-Hydroxyprogesterone, Hydrogen-Donor:Oxygen Oxidoreductase (21-Hydroxylating)): H2O H2O + Nicotinamide adenine dinucleotide phosphate + Corticosterone = H+ + Nicotinamide adenine dinucleotide phosphate - reduced + O2 O2 + 11Beta-Hydroxyprogesterone
